Pathway: L-proline biosynthesis
Organism: Parasynechococcus marenigrum (strain WH8102)

Class: Amino-acid biosynthesis

Sub-pathway: L-glutamate 5-semialdehyde from L-glutamate
Step 1 of 2: Glutamate 5-kinase, gene proB (SYNW0782), UniProt Q7U842, EC 2.7.2.11
  L-glutamate + ATP = L-glutamyl 5-phosphate + ADP [RHEA:14877]
  Location: Cytoplasm
  Function: Catalyzes the transfer of a phosphate group to glutamate to form L-glutamate 5-phosphate.
  Evidence for the pathway: by sequence model
Step 2 of 2: Gamma-glutamyl phosphate reductase, gene proA (SYNW1486), UniProt Q7U654, EC 1.2.1.41
  L-glutamate 5-semialdehyde + phosphate + NADP(+) = L-glutamyl 5-phosphate + NADPH + H(+) [RHEA:19541]
  Location: Cytoplasm
  Function: Catalyzes the NADPH-dependent reduction of L-glutamate 5-phosphate into L-glutamate 5-semialdehyde and phosphate. The product spontaneously undergoes cyclization to form 1-pyrroline-5-carboxylate.
  Evidence for the pathway: by sequence model
